LRFN3: pathway-derived functional interactions
Reactome functional interaction network. Organism: Homo sapiens.

- LRFN3 is functionally linked, without direction, to [same complex, shared input] FLOT2, RTN3.